Phytochelatins
Caenorhabditis elegans, Comparative Toxicogenomics Database, MeSH D054811

Interactions in context:
- MTL-1 affects the abundance of Phytochelatins (PMID 22552775)
